EC 3.4.25.1: proteasome endopeptidase complex (BRENDA) (part 4 of 8)
Reaction: cleavage of peptide bonds with very broad specificity
Source tissue in Rattus norvegicus: liver [Djaballah 1993, Ugai 1993, Ishiura 1990, Farout 2000, Alvarez-Castelao 2005, Farout 2006, Perepechaeva 2006, Waring 2010]; brain [Akaishi 1996, Rivett 1993, Farout 2000, Miura 2010]; skeletal muscle [Akaishi 1996, Dahlmann 2001]; heart [Farout 2000, Farout 2006, Zong 2006]; kidney [Farout 2000]; lung [Farout 2000]; spleen [Farout 2000]; testicle [Farout 2000]; natural killer cell [Reshetnyak 2004]; astrocyte [Miura 2010]; neuron (primary culture) [Miura 2010]; mononuclear cell (peripheral blood) [Baumann 2009]; heart (specific activities of the three standard proteasome subtypes II-2, II-3, and II-4 from rat heart exhibit high chymotrypsin-like activity, whereas the trypsin-like activity of these three subtypes account for only 1-2% compared with the chymotrypsin-like activity, their caspase-like activities overexceed the latter by 35-50%, overview) [Kloss 2010]; PC-12 cell (pheochromocytoma cells) [Alvarez-Castelao 2009]; brain (proteasome composition in brain, overview) [Tai 2010]; cerebellar cortex [Tai 2010]; a higher proportion of doubly-capped 26S proteasome (19S-20S-19S) in the brain cortex than in the liver or kidney [Tai 2010]; neuron (hippocampal) [Tai 2010]
Subunits in Rattus norvegicus: multiple subunits from 22000-110000, SDS-PAGE [Akaishi 1996]
pH optimum in Rattus norvegicus: 5.5 (optimal cleavage of succinyl-Ala-Ala-Phe-7-amido-4-methylcoumarin) [Reshetnyak 2004]; 7.5 (optimal cleavage of succinyl-Leu-Leu-Val-Tyr-7-amido-4-methylcoumarin) [Reshetnyak 2004]; 7.5 (assay at) [Baumann 2009, Tai 2010]
Temperature optimum in Rattus norvegicus: 37 °C (assay at) [Baumann 2009, Kloss 2010, Tai 2010]
Thermal stability in Rattus norvegicus: 4 °C (chymotrypsin-like and peptidylglutamyl peptide hydrolyzing activities increase, while trypsin-like activity decreases during cold exposure at 4°C for 5-10 days) [Perepechaeva 2006]
Storage in Rattus norvegicus: -70°C, in presence of ATP and glycerol, several months, no significant loss of activity [Ugai 1993]
Purification in Rattus norvegicus: DEAE column chromatography, MonoQ HR5/5 column chromatography, and Superose 6 gel filtration [Farout 2006]; Q Fast Flow column chromatography, Mono-Q column chromatography [Zong 2006]; native 20S proteasomes from hearts by ammonium sulfate fractionation, anion exchange chromatography, gel filtration, and hydrophobic interaction chromatography [Kloss 2010]; native 26S proteasomes from cytosolic or synaptosomal extracts of brain cortex by nickel and glutathione affinity chromatography [Tai 2010]
Names used in Rattus norvegicus: 20S proteasome [Dahlmann 2001, Farout 2006, Perepechaeva 2006, Zong 2006, Baumann 2009, Kloss 2010]; proteasome [Miura 2010, Baumann 2009, Kloss 2010, Alvarez-Castelao 2009]; 26 S proteasome [Alvarez-Castelao 2009]

Protein in Mus musculus: studied in [Rivett 1993, Quadrini 2006, Kwak 2007, Alvarez-Castelao 2009, Radhakrishnan 2010]; ICR mice [Aoyagi 2010]; female CB17-SCID mice [Kupperman 2010]; C57BL/6 mice [Millet 2009, Basler 2009]; Balb/c mice [Lupfer 2010]; eight-week-old female mice [Zheng 2010]; Psma8 (Q9CWH6) [Zhang 2019]
Natural substrates and products in Mus musculus: PS1/gamma-secretase complex component + H2O -> ? (gamma-secretase components are PS1, nicastrin, Pen-2, and Aph-1. Degradation of the complex components involves the proteasome, but regulation of their activity involves the PI3K/Akt pathway, overview. PS1/gamma-secretase is involved in the activation of phosphatidylinositol-3 kinase/Akt pathway, and is responsible for the intramembranous cleavage of various type-I membrane proteins. PS1/gamma-secretase is also deeply involved in the production of amyloid beta protein) [Aoyagi 2010]
Substrates and products in Mus musculus: erythroid Krueppel-like factor + H2O -> ? [Quadrini 2006]; succinyl-Leu-Leu-Val-Tyr-7-amido-4-methylcoumarin + H2O -> ? [Kwak 2007]; Z-Ala-Arg-Arg-7-amido-4-methylcoumarin + H2O -> ? [Kwak 2007]; Z-Leu-Leu-Glu-7-amido-4-methylcoumarin + H2O -> Z-Leu-Leu-Glu + 7-amino-4-methylcoumarin [Kwak 2007]; PS1/gamma-secretase complex component + H2O -> ? (gamma-secretase components are PS1, nicastrin, Pen-2, and Aph-1) [Aoyagi 2010]; Suc-Leu-Leu-Val-Tyr-7-amido-4-methylcoumarin + H2O -> 7-amino-4-methylcoumarin + Suc-Leu-Leu-Val-Tyr [Aoyagi 2010]; succinyl-LLVY-aminoluciferin + H2O -> succinyl-LLVY + aminoluciferin (chymotrypsin-like proteasome activity) [Kupperman 2010]; Ala-Ala-Phe-7-amido-4-methylcoumarin + H2O -> Ala-Ala-Phe + 7-amino-4-methylcoumarin [Millet 2009]; Boc-Leu-Ser-Thr-Arg-7-amido-4-methylcoumarin + H2O -> Boc-Leu-Ser-Thr-Arg + 7-amino-4-methylcoumarin [Millet 2009]; Boc-Leu-Arg-Arg-7-amido-4-methylcoumarin + H2O -> ? (for trypsin-like activity) [Zheng 2010]; Suc-Leu-Leu-Val-Tyr-7-amido-4-methylcoumarin + H2O -> ? (for chymotrypsin-like activity) [Zheng 2010]; Z-Leu-Leu-Glu-7-amido-4-methylcoumarin + H2O -> Z-Leu-Leu-Glu + 7-amino-4-methylcoumarin (for caspase-like activity) [Zheng 2010]; Z-Leu-Leu-Val-Tyr-7-amido-4-methylcoumarin + H2O -> Z-Leu-Leu-Val-Tyr + 7-amino-4-methylcoumarin (for calpain-like activity) [Zheng 2010]
Activators (+) in Mus musculus: 3H-1,2-dithiole-3-thione (tissue specific increase of the catalytic subunits of the proteasome following oral administration of 0.5 mmol/kg) [Kwak 2007]; nuclear factor erythroid-derived 2-related factor 1 (i.e. Nrf1, a transcription factor of the cap and collar basic leucine zipper family, but not the related Nrf2, is necessary for induced proteasome gene transcription in mouse embryonic fibroblasts, overview. Knockdown of Nrf1 in wild-type mouse embryonic fibroblasts abolishes MG132-mediated upregulation of RNA levels of PSM genes) [Radhakrishnan 2010]
Inhibitors (-) in Mus musculus: MG132 (0.02 mM) [Quadrini 2006, Kwak 2007]; lactacystin (a specific proteasome inhibitor) [Aoyagi 2010]; no direct inhibition of the proteasome by LY294002, but treatment with phosphatidylinositol-3 kinase inhibitors LY294002 or wortmannin, leads to increased levels of PS1/gamma-secretase components through an inhibitory effect on their degradation. Phosphatidylinositol-3 kinase inhibition may trigger the multiple mono-ubiquitination of PS1, which precludes the degradation of PS1/gamma-secretase through the proteasomal pathway, overview [Aoyagi 2010]; bortezomib [Kupperman 2010]; carfilzomib (irreversible) [Kupperman 2010]; CEP-18770 (reversible) [Kupperman 2010]; MLN9708 (an N-capped dipeptidyl leucine boronic acid, a potent inhibitor of the proteasome in tumor cells) [Kupperman 2010]; MLN9708 has a shorter proteasome dissociation half-life and improved pharmacokinetics, pharmacodynamics, and antitumor activity compared with bortezomib in clinical trials [Kupperman 2010]; NPI-0052 (irreversible) [Kupperman 2010]; lactacystin (specific inhibitor of the proteasome, partial inhibition of proteasome activity enhances remyelination after cuprizone-induced demyelination, overview) [Millet 2009]; epoxomycin (effect on mRNA and protein abundance in NIH-3T3 and N2A cells, overview) [Alvarez-Castelao 2009]; lactacystin (effect on mRNA and protein abundance in NIH-3T3 and N2A cells, overview) [Alvarez-Castelao 2009]; MG132 (effect on mRNA and protein abundance in NIH-3T3 and N2A cells, overview) [Alvarez-Castelao 2009]; bortezomib (proteasome inhibition with bortezomib led to an increased susceptibility to viral infection, e.g. with lymphocytic choriomeningitis virus, and proteasome inhibitors can alter Ag processing in vivo) [Basler 2009]; Yu101 (Nrf1-/- mouse embryonic fibroblasts are impaired in the recovery of proteasome activity after transient treatment with the covalent proteasome inhibitor YU101) [Radhakrishnan 2010]; bortezomib (i.e. [(1R)-3-methyl-1-[[(2S)-1-oxo-3-phenyl-2-[(pyrazinylcarbonyl)amino]propyl]amino]butyl]boronic acid, treatment of human respiratory syncytial virus-infected Balb/C mice with the proteasome inhibitor results in increased inflammation and mortality, in contrast to infected Vero cells, overview) [Lupfer 2010]; calpeptin (inhibits calpain-like activity) [Zheng 2010]; clastolactacystin-beta-lactone [Zheng 2010]; epoxomicin (inhibits trypsin-like activity) [Zheng 2010]; NH4Cl (lysosomal inhibitor) [Zheng 2010]
Function in Mus musculus: the 26S proteasome consists of a 20S multicatalytic core capped on either end with 19S regulatory subunits. The 20S proteasome is a chambered, barrel-like structure containing two heptameric rings made from alpha subunits and two heptameric rings made from beta subunits. The alpha rings perform capping and gating functions, whereas three of the beta subunits, beta1, beta2, and beta5, contain the NH2-terminal threonines responsible for the different proteasome proteolytic activities. The beta1, beta2, and beta5 subunits are referred to as caspase-like, trypsin-like, and chymotrypsin-like, respectively [Kupperman 2010]; a decrease in proteasome activity induced by the injection of lactacystin in the corpus callosum in the remyelination process that normally occurs after cuprizone-induced demyelination markedly improves the remyelination process. It also attenuates the activation of NFkappaB and the recruitment of microglia and astrocytes, thus helping in the recovery of the mitochondrial respiratory chain activities that are affected by cuprizone treatment [Millet 2009]; physiological function (physiological effects of partial inhibition of proteolytic activities of the proteasome, overview) [Millet 2009]; metabolism (the expression of unstable proteins is regulated by transcriptional regulation and not by degradation of the unstable protein by the ubiquitin/proteasome system, overview) [Alvarez-Castelao 2009]; physiological function (the proteasome, a multicatalytic protease, is responsible for the generation of most MHC class I ligands) [Basler 2009]; malfunction (reduced proteasomal activity contributes to the accumulation of carbonylated proteins in chronic experimental autoimmune encephalomyelitis. Chymotrysin-like and caspase-like activities of the 20S proteasome are impaired in chronic experimental autoimmune encephalomyelitis, while the amount of proteasome is unchanged, determination of proteasome failure by the build-up of ubiquitinated proteins, mostly within astrocytes, diminished activity of the 20S proteasome is a major contributor to the accumulation of carbonylated proteins in astrocytes of chronic experimental autoimmune encephalomyelitis mice) [Zheng 2010]; physiological function (subunit PSMA8 is expressed in spermatocytes from the pachytene stage, and assembles a type of testis-specific core proteasome. Deletion of PSMA8 decreases the abundance of proteasome in testes. Meiotic proteins that are normally degraded at late prophase I, such as RAD51 and RPA1, remain stable in PSMA8-deleted spermatocytes. PSMA8-null spermatocytes exhibit delayed M-phase entry and are finally arrested at this stage, resulting in male infertility) [Zhang 2019]
Expression in Mus musculus: up-regulated (importance of antioxidant response elements in Nrf1-mediated upregulation of proteasome subunit genes) [Radhakrishnan 2010]
Source tissue in Mus musculus: MEL-745A cell [Quadrini 2006]; cerebral cortex [Kwak 2007]; colon [Kwak 2007]; hippocampus [Kwak 2007]; liver [Kwak 2007]; lung [Kwak 2007, Lupfer 2010]; N1E-115 cell [Kwak 2007]; small intestine [Kwak 2007]; cerebral cortex (from fetal ICR mice) [Aoyagi 2010]; neuron (cortical neurons in primary culture from fetal ICR mice cerebral cortex) [Aoyagi 2010]; carcinoma cell [Kupperman 2010]; brain [Millet 2009, Zheng 2010]; oligodendroglial cell [Millet 2009]; Neuro-2a cell (neuroblastoma cell line) [Alvarez-Castelao 2009]; NIH-3T3 cell [Alvarez-Castelao 2009]; MC57 cell (a C57BL/6-derived methylcholantrene-induced fibrosarcoma cell line) [Basler 2009]; embryonic fibroblast [Radhakrishnan 2010]; astrocyte (differentiated from C6 glioma cells) [Zheng 2010]; cerebellum [Zheng 2010]; spermatocyte (subunit PSMA8-associated proteasomes are essential for the degradation of meiotic proteins and the progression of meiosis I during spermatogenesis) [Zhang 2019]
pH optimum in Mus musculus: 7.4 (assay at) [Aoyagi 2010]; 7.5 (assay at) [Millet 2009, Zheng 2010]
Temperature optimum in Mus musculus: 37 °C (assay at) [Aoyagi 2010, Kupperman 2010, Millet 2009, Zheng 2010]
Application in Mus musculus: medicine (Nrf1-mediated proteasome homeostasis can be an attractive target for therapeutic intervention in cancer) [Radhakrishnan 2010]
Names used in Mus musculus: 26S proteasome [Quadrini 2006, Kwak 2007, Kupperman 2010, Radhakrishnan 2010]; 20S proteasome [Kwak 2007, Kupperman 2010]; proteasome [Aoyagi 2010, Kupperman 2010, Millet 2009, Alvarez-Castelao 2009, Basler 2009, Radhakrishnan 2010, Lupfer 2010]; 26 S proteasome [Alvarez-Castelao 2009]; proteasome subunit alpha-type 7-like [Zhang 2019]; Psma8 [Zhang 2019]

Protein in Bos taurus: studied in [Vinitsky 1994, Chu-Ping 1992, Orlowski 2001, Eleuteri 2003, Eleuteri 2000, Amici 2004, Amici 2007]
Natural substrates and products in Bos taurus: dihydrofolate reductase + H2O -> ? (directly hydrolyzed by the 20S complex, without any previous ubiquitination. The degradation is increased under oxidative conditions. The folate metabolism may be impaired by an increased degradation of dihydrofolate reductase, mediated by the 20S proteasome) [Amici 2004]
Substrates and products in Bos taurus: succinyl-Leu-Leu-Val-Tyr-7-amido-4-methylcoumarin + H2O -> ? [Chu-Ping 1992, Amici 2007]; benzyloxycarbonyl-dALR-2-naphthylamide + H2O -> ? [Orlowski 2001]; benzyloxycarbonyl-GPALG-4-aminobenzoate + H2O -> ? [Orlowski 2001, Eleuteri 2000]; benzyloxycarbonyl-LAF-4-aminobenzoate + H2O -> ? [Orlowski 2001]; benzyloxycarbonyl-LLE-2-naphthylamide + H2O -> ? [Orlowski 2001, Eleuteri 2000]; benzyloxycarbonyl-Gly-Gly-Leu-4-nitroanilide + H2O -> ? [Eleuteri 2003]; benzyloxycarbonyl-D-Ala-Leu-Arg-4-nitroanilide + H2O -> ? [Eleuteri 2000]; benzyloxycarbonyl-GAPLG-p-aminobenzoate + H2O -> ? [Eleuteri 2000]; benzyloxycarbonyl-GGF-4-aminobenzoate + H2O -> ? [Eleuteri 2000]; benzyloxycarbonyl-GGF-p-aminobenzoate + H2O -> ? [Eleuteri 2000]; benzyloxycarbonyl-GGL-2-naphthylamide + H2O -> ? [Eleuteri 2000]; benzyloxycarbonyl-GPAFG-4-aminobenzoate + H2O -> ? [Eleuteri 2000]; benzyloxycarbonyl-GPAFG-p-aminobenzoate + H2O -> ? [Eleuteri 2000]; benzyloxycarbonyl-GPAGG-4-nitroanilide + H2O -> ? [Eleuteri 2000]; benzyloxycarbonyl-GPALG-p-aminobenzoate + H2O -> ? [Eleuteri 2000]; dihydrofolate reductase + H2O -> ? (directly hydrolyzed by the 20S complex, without any previous ubiquitination. The degradation is increased under oxidative conditions) [Amici 2004]; beta-casein + H2O -> ? [Amici 2007]
Activators (+) in Bos taurus: PA28 (protein activator) [Chu-Ping 1992]; histone H3 (slective activation of the branched-chain amino acid preferring activity with benzyloxycarbonyl-GPALG-4-aminobenzoate as substrate, 1000%) [Orlowski 2001]; aflatoxin G1 (specific stimulator of activity) [Amici 2007]
Inhibitors (-) in Bos taurus: 3,4-dichloroisocoumarin [Vinitsky 1994]; histone H3 (activity with benzyloxycarbonyl-LAF-4-aminobenzoate, 87%, benzyloxycarbonyl-dALR-4-aminobenzoate, 43%, or benzyloxycarbonyl-LLE-2-naphthylamide, 81% as substrates) [Orlowski 2001]; benzyloxycarbonyl-Leu-Leu-Leu-CHO (reversible inhibitor, modulation by sodium ion) [Eleuteri 2003]; 3,4-dichloroisocoumarin (benzyloxycarbonyl-GGL-4-nitroanilide as substrate) [Eleuteri 2000]; benzyloxycarbonyl-GPAF aldehyde [Eleuteri 2000]; benzyloxycarbonyl-GPFL aldehyde [Eleuteri 2000]; benzyloxycarbonyl-LLF aldehyde [Eleuteri 2000]
Ki in Bos taurus: 0.00005 mM for benzyloxycarbonyl-GPFL aldehyde (enzyme from thymus, substrate: benzyloxycarbonyl-GPAFG-p-aminobenzoate) [Eleuteri 2000]; 0.00082 mM for benzyloxycarbonyl-GPFL aldehyde (enzyme from thymus, substrate: benzyloxycarbonyl-GPALG-p-aminobenzoate) [Eleuteri 2000]; 0.00104 mM for benzyloxycarbonyl-GPFL aldehyde (enzyme from spleen, substrate: benzyloxycarbonyl-GPALG-p-aminobenzoate) [Eleuteri 2000]; 0.0016 mM for benzyloxycarbonyl-LLF aldehyde (enzyme from pituitary, substrate: benzyloxycarbonyl-GGF-p-aminobenzoate) [Eleuteri 2000]; 0.002 mM for benzyloxycarbonyl-GPAF aldehyde (enzyme from thymus, substrate: benzyloxycarbonyl-GPALG-aminobenzoate) [Eleuteri 2000]; 0.00251 mM for benzyloxycarbonyl-LLF aldehyde (enzyme from thymus, substrate: benzyloxycarbonyl-GGF-p-aminobenzoate) [Eleuteri 2000]; 0.0026 mM for benzyloxycarbonyl-GPAF aldehyde (enzyme from spleen, substrate: benzyloxycarbonyl-GPALG-aminobenzoate) [Eleuteri 2000]; 0.00466 mM for benzyloxycarbonyl-GPFL aldehyde (enzyme from pituitary, substrate: benzyloxycarbonyl-GPALG-p-aminobenzoate) [Eleuteri 2000]; 0.00546 mM for benzyloxycarbonyl-GPFL aldehyde (enzyme from thymus, substrate: benzyloxycarbonyl-GGF-p-aminobenzoate) [Eleuteri 2000]; 0.00597 mM for benzyloxycarbonyl-LLF aldehyde (enzyme from spleen, substrate: benzyloxycarbonyl-GGF-p-aminobenzoate) [Eleuteri 2000]; 0.0162 mM for benzyloxycarbonyl-GPFL aldehyde (enzyme from spleen, substrate: benzyloxycarbonyl-GGF-p-aminobenzoate) [Eleuteri 2000]; 0.0527 mM for benzyloxycarbonyl-GPFL aldehyde (enzyme from pituitary, substrate: benzyloxycarbonyl-GGF-p-aminobenzoate) [Eleuteri 2000]
KM in Bos taurus: 0.14 mM for benzyloxycarbonyl-GPALG-4-aminobenzoate (enzyme from spleen) [Eleuteri 2000]; 0.38 mM for benzyloxycarbonyl-GPAFG-4-aminobenzoate (enzyme from spleen) [Eleuteri 2000]; 0.57 mM for benzyloxycarbonyl-GPALG-4-aminobenzoate (enzyme from thymus) [Eleuteri 2000]; 0.8 mM for benzyloxycarbonyl-GPAFG-4-aminobenzoate (enzyme from thymus) [Eleuteri 2000]; 2.29 mM for benzyloxycarbonyl-GGF-4-aminobenzoate (enzyme from thymus) [Eleuteri 2000]; 3.3 mM for benzyloxycarbonyl-GPAFG-4-aminobenzoate (enzyme from pituitary) [Eleuteri 2000]; 0.01054 mM for beta-casein (at 37°C) [Amici 2007]
kcat in Bos taurus: 0.03-0.55 s-1 for benzyloxycarbonyl-GPALG-4-aminobenzoate (enzyme from thymus) [Eleuteri 2000]; 0.2 s-1 for benzyloxycarbonyl-GGF-4-aminobenzoate (enzyme from thymus) [Eleuteri 2000]; 0.5 s-1 for benzyloxycarbonyl-GPALG-4-aminobenzoate (enzyme from spleen) [Eleuteri 2000]; 1.98 s-1 for benzyloxycarbonyl-GPAFG-4-aminobenzoate (enzyme from pituitary) [Eleuteri 2000]; 2.94 s-1 for benzyloxycarbonyl-GPAFG-4-aminobenzoate (enzyme from pituitary) [Eleuteri 2000]; 3 s-1 for benzyloxycarbonyl-GPAFG-4-aminobenzoate (enzyme from thymus) [Eleuteri 2000]; 3.75 s-1 for benzyloxycarbonyl-GPALG-4-aminobenzoate (enzyme from pituitary) [Eleuteri 2000]; 7.04 s-1 for benzyloxycarbonyl-GPALG-4-aminobenzoate (enzyme from thymus) [Eleuteri 2000]; 12.9 s-1 for benzyloxycarbonyl-GPALG-4-aminobenzoate (enzyme from spleen) [Eleuteri 2000]; 18.8 s-1 for benzyloxycarbonyl-GPAFG-4-aminobenzoate (enzyme from spleen) [Eleuteri 2000]
Source tissue in Bos taurus: hypophysis [Vinitsky 1994]; erythrocyte [Chu-Ping 1992]; heart [Chu-Ping 1992]; pituitary gland [Orlowski 2001]; lung [Eleuteri 2003]; thymus [Eleuteri 2000, Amici 2007]; brain [Amici 2004, Amici 2007]
Molecular weight in Bos taurus: 650000 Da (gel filtration) [Chu-Ping 1992]
Names used in Bos taurus: 20S proteasome [Orlowski 2001, Eleuteri 2003, Amici 2007]

Protein in Saccharomyces cerevisiae: studied in [Seufert 1992, Groll 1997, Hilt 1994, Dick 1998, Rivett 1993, Coux 1996, Wojcikiewicz 2003, Groll 2001, Groll 2005, Marques 2007, Iwanczyk 2006, Isono 2007, Groll 2006, Kim 2011, Kaake 2010]; SCL1 (P21243) [Yashiroda 2015, de la Pena 2018]; PRE3 (P38624) (proteasome subunit beta type-1) [Aufderheide 2015]
Reaction and mechanism in Saccharomyces cerevisiae: cleavage of peptide bonds with very broad specificity (ATPase activity) [Coux 1996]
Natural substrates and products in Saccharomyces cerevisiae: ubiquitinylated proteins -> ? (individual substrates unknown) [Hilt 1994]
Substrates and products in Saccharomyces cerevisiae: fructose-1,6-bisphosphatase + H2O -> ? [Hilt 1994]; MATalpha2 repressor + H2O -> ? [Hilt 1994]; benzyloxycarbonyl-Gly-Gly-Leu-7-amido-4-methylcoumarin + H2O -> ? [Dick 1998]; benzyloxycarbonyl-Leu-Leu-Glu-beta-naphthylamide + H2O -> ? [Dick 1998, Groll 2006]; acetyl-Ala-Pro-norleucine-Leu-Leu-7-amido-4-methylcoumarin + H2O -> acetyl-Ala-Pro-norleucine-Leu-Leu + 7-amino-4-methylcoumarin [Wojcikiewicz 2003]; acetyl-GPLD-7-amido-4-methylcoumarin + H2O -> acetyl-GPLD + 7-amino-4-methylcoumarin [Wojcikiewicz 2003]; acetyl-GPLE-7-amido-4-methylcoumarin + H2O -> acetyl-GPLE + 7-amino-4-methylcoumarin [Wojcikiewicz 2003]; acetyl-GPLL-7-amido-4-methylcoumarin + H2O -> acetyl-GPLL + 7-amino-4-methylcoumarin [Wojcikiewicz 2003]; acetyl-norleucine-Leu-Pro-norleucine-Leu-YVAD-7-amido-4-methylcoumarin + H2O -> acetyl-norleucine-Leu-Pro-norleucine-Leu-YVAD + 7-amino-4-methylcoumarin [Wojcikiewicz 2003]; acetyl-YVAD-7-amido-4-methylcoumarin + H2O -> acetyl-YVAD + 7-amino-4-methylcoumarin [Wojcikiewicz 2003]; benzyloxycarbonyl-Ala-Arg-Arg-Arg-7-amido-4-methylcoumarin + H2O -> ? [Groll 2005]; benzyloxycarbonyl-Leu-Leu-Glu-2-naphthylamide + H2O -> ? [Groll 2005]; succinyl-Leu-Leu-Val-Tyr-7-amido-4-methylcoumarin + H2O -> ? [Groll 2005, Isono 2007, Groll 2006]; benzyl-Val-Gly-Arg-7-amido-4-methylcoumarin + H2O -> ? [Groll 2006]
Cofactors in Saccharomyces cerevisiae: ATP (dependent on) [Kim 2011]
Activators (+) in Saccharomyces cerevisiae: occupancy of the caspase-like sites stimulates the trypsin-like activity of the proteasomes [Wojcikiewicz 2003]; 19S regulatory particle [Iwanczyk 2006]; Blm10 protein [Iwanczyk 2006]
Inhibitors (-) in Saccharomyces cerevisiae: acetyl-Ala-Pro-norleucine-Leu-Asp-aldehyde [Wojcikiewicz 2003]; benzyloxycarbonyl-Pro-norleucine-Leu-Asp-aldehyde [Wojcikiewicz 2003]; TMC-95A [Groll 2001]; bortezomib (also termed VELCADE) [Groll 2006]; Fub1 [Yashiroda 2015]
Ki in Saccharomyces cerevisiae: 0.02 mM for acetyl-Ala-Pro-norleucine-Leu-Asp-aldehyde [Wojcikiewicz 2003]; 0.021 mM for benzyloxycarbonyl-Pro-norleucine-Leu-Asp-aldehyde [Wojcikiewicz 2003]
Function in Saccharomyces cerevisiae: structures of the 26S proteasome, e.g. the 19S subunits of 26S proteasome, including proteasomal ATPases, ubiquitin receptors, deubiquitinating enzymes and subunits that contain PCI domain, or the molecular structures of the barrel-shaped 20S protease core particle, 20S CP, detailed overview [Kim 2011]; physiological function (the 26S proteasome plays an essential role in the process of ATP-dependent protein degradation. The 26S proteasome is also involved in many non-proteolytic cellular activities, which are often mediated by subunits in its 19S regulatory complex. Unlike the entire 26S proteasome, the 20S CP performs a relative simple protease function and is biochemically very stable) [Kim 2011]; development of an integrated proteomic approach, QTAX, for quantitative analysis of tandem affinity purified in vivo cross-linked protein complexes to capture protein interactions of all natures in a single analysis, overview. Investigation of cell cycle specific proteasome interaction networks [Kaake 2010]; physiological function (ubiquitin C-terminal hydrolase Ubp6 binds to the regulatory particle non-ATPase (Rpn) 1 via its N-terminal ubiquitin-like domain, whereas its catalytic ubiquitin-specific protease domain is positioned variably. Addition of ubiquitin aldehyde stabilizes the binding of the ubiquitin-specific protease domain in a position where it bridges the proteasome subunits Rpn1 and the regulatory particle triple-A ATPase (Rpt) 1. The ubiquitin-specific protease domain binds to Rpt1 in the immediate vicinity of the Ubp6 active site. The catalytic triad is positioned in proximity to the mouth of the ATPase module and to the deubiquitylating enzyme Rpn11. On the proteasome side, binding of Ubp6 favors conformational switching of the 26S proteasome into an intermediate-energy conformational state, in particular upon the addition of ubiquitin aldehyde) [Aufderheide 2015]
Localisation in Saccharomyces cerevisiae: nucleus (mainly localized in the nucleus) [Isono 2007]
Variants in Saccharomyces cerevisiae: development of an integrated proteomic approach, QTAX, for quantitative analysis of tandem affinity purified in vivo cross-linked protein complexes to capture protein interactions of all natures in a single analysis, overview. Investigation of cell cycle specific proteasome interaction networks. Wild-type and RPN11-HBH cells are synchronized in three phases (G1, S, and M) before cross-linking and tandem affinity purification [Kaake 2010]
Subunits in Saccharomyces cerevisiae: polymer 2 * alpah1-alpha7, beta1-beta7 [Groll 1997]; polymer [Coux 1996]; three-dimensional structures of the 26S proteasome, e.g. the 19S subunits of 26S proteasome, including proteasomal ATPases, ubiquitin receptors, deubiquitinating enzymes and subunits that contain PCI domain, or the molecular structures of the barrel-shaped 20S protease core particle, detailed overview. Simple assembly process of the 20S proteasome. The 20S proteasome shows a hollow barrel-shaped structure with C2 symmetry composed of four stacked rings: two inner beta rings and two outer alpha rings. The eukaryotic alpha and beta rings are each composed of seven distinct homologous subunits, which form a pseudo 7fold symmetrical structure of alpha17beta17beta17alpha17, with proteolytic active sites located at the N-termini of three subunits, beta1, beta2 and beta5, of each beta-ring [Kim 2011]
Stability in Saccharomyces cerevisiae: the HEAT repeat protein Blm10 (a large protein known to attach to the alpha ring surface of proteasomes), the 19S regulatory particles, and the Pre4 C-terminal extension have partly redundant functions in 20S catalytic core particle formation and maturation [Marques 2007]
Storage in Saccharomyces cerevisiae: 4°C, stable for up to 4 weeks [Groll 2005]

References:
[Vinitsky 1994] Vinitsky, A.; Cardozo, C.; Sepp-Lorenzino, L.; Michaud, C.; Orlowski, M. Inhibition of the proteolytic activity of the multicatalytic proteinase complex (proteasome) by substrate-related peptidyl aldehydes (1994), J. Biol. Chem., 269, 29860-29866.
[Chu-Ping 1992] Chu-Ping, M.; Slaughters, C.A.; DeMartino, G.N. Identification, purification and characterization of a protein activator (PA28) of the 20S proteasome (macropain) (1992), J. Biol. Chem., 267, 10515-10523.
[Djaballah 1993] Djaballah, H.; Rowe, A.J.; Harding, S.E.; Rivett, A.J. The multicatalytic proteinase complex (proteasome): Structure and conformational changes associated with changes in proteolytic activity (1993), Biochem. J., 292, 857-862.
[Ugai 1993] Ugai, S.i.; Tamura, T.; Tanahashi, N.; Takai, S.; Komi, N.; Chung, C.H.; Tanaka, K.; Ichihara, A. Purification and characterization of the 26S proteasome complex catalyzing ATP-dependent breakdown of ubiquitin-ligated proteins from rat liver (1993), J. Biochem., 113, 754-768.
[Akaishi 1996] Akaishi, T.; Sawada, H.; Yokosawa, H. Properties of 26S proteasome purified from rat skeletal muscles: Comparison with those of 26S proteasome from the rat brain (1996), Biochem. Mol. Biol. Int., 39, 1017-1021.
[Ishiura 1990] Ishiura, S.; Tsukahara, T.; Sugita, H. Molecular and biochemical properties of the ATP-stimulated multicatalytic proteinase, ingensin, from rat liver (1990), Int. J. Biochem., 22, 1195-1201.
[Seufert 1992] Seufert, W.; Jentsch, S. In vivo function of the proteasome in the ubiquitin pathway (1992), EMBO J., 11, 3077-3080.
[Groll 1997] Groll, M.; Ditzel, L.; Loewe, J.; Stock, D.; Bochtler, M.; Bartunik, H.D.; Huber, R. Structure of 20S proteasomes from yeast at 2.4 A resolution (1997), Nature, 386, 463-471.
[Hilt 1994] Hilt, W.; Heinemeyer, W.; Wolf, D.H. Studies on the yeast proteasome uncover its basic structural features and multiple in vivo functions (1994), Enzyme Protein, 47, 189-201.
[Dick 1998] Dick, T.P.; Nussbaum, A.K.; Deeg, M.; Heinemeyer, W.; Groll, M.; Schirle, M.; Keilholz, W.; Stevanovic, S.; Wolf, D.H.; Huber, R.; Rammensee, H.G.; Schild, H. Contribution of proteasomal beta-subunits to the cleavage of peptide substrates analyzed with yeast mutants (1998), J. Biol. Chem., 273, 25637-25646.
[Rivett 1993] Rivett, J. Proteasomes: Multicatalytic proteinase complexes (1993), Biochem. J., 291, 1-10.
[Coux 1996] Coux, O.; Tanaka, K.; Goldberg, A.L. Structure and functions of the 20S and 26S proteasomes (1996), Annu. Rev. Biochem., 65, 801-847.
[Farout 2000] Farout, L.; Lamare, M.C.; Cardozo, C.; Harrisson, M.; Briand, Y.; Briand, M. Distribution of proteasomes and of the five proteolytic activities in rat tissues (2000), Arch. Biochem. Biophys., 374, 207-212.
[Orlowski 2001] Orlowski, M. Selective activation of the 20 S proteasome (multicatalytic proteinase complex) by histone H3 (2001), Biochemistry, 40, 15318-15326.
[Dahlmann 2001] Dahlmann, B.; Ruppert, T.; Kloetzel, P.M.; Kuehn, L. Subtypes of 20S proteasomes from skeletal muscle (2001), Biochimie, 83, 295-299.
[Eleuteri 2003] Eleuteri, A.M.; Angeletti, M. The bovine lung 20S proteasome binding to reversible inhibitors: modulation by sodium ion (2003), FEBS Lett., 547, 7-10.
[Wojcikiewicz 2003] Wojcikiewicz, R.J.H.; Xu, Q.; Webster, J.M.; Alzayady, K.; Gao, C. Ubiquitination and proteasomal degrdn. of endogenous and exogenous inositol 1,4,5-trisphosphate receptors in aT3-1 anterior pituitary cells (2003), J. Biol. Chem., 278, 940-947.
[Groll 2001] Groll, M.; Koguchi, Y.; Huber, R.; Kohno, J. Crystal structure of the 20 S proteasome:TMC-95A complex: a non-covalent proteasome inhibitor (2001), J. Mol. Biol., 311, 543-548.
[Eleuteri 2000] Eleuteri, A.M.; Angeletti, M.; Lupidi, G.; Tacconi, R.; Bini, L.; Fioretti, E. Isolation and characterization of bovine thymus multicatalytic proteinase complex (2000), Protein Expr. Purif., 18, 160-168.
[Amici 2004] Amici, M.; Sagratini, D.; Pettinari, A.; Pucciarelli, S.; Angeletti, M.; Eleuteri, A.M. 20S proteasome mediated degradation of DHFR: implications in neurodegenerative disorders (2004), Arch. Biochem. Biophys., 422, 168-174.
[Alvarez-Castelao 2005] Alvarez-Castelao, B.; Castano, J.G. Mechanism of direct degradation of IkappaBalpha by 20S proteasome (2005), FEBS Lett., 579, 4797-4802.
[Reshetnyak 2004] Reshetnyak, Y.K.; Kitson, R.P.; Lu, M.; Goldfarb, R.H. Conformational and enzymatic changes of 20S proteasome of rat natural killer cells induced by mono- and divalent cations (2004), J. Struct. Biol., 145, 263-271.
[Groll 2005] Groll, M.; Huber, R. Purification, crystallization, and X-ray analysis of the yeast 20S proteasome (2005), Methods Enzymol., 398, 329-336.
[Farout 2006] Farout, L.; Mary, J.; Vinh, J.; Szweda, L.I.; Friguet, B. Inactivation of the proteasome by 4-hydroxy-2-nonenal is site specific and dependant on 20S proteasome subtypes (2006), Arch. Biochem. Biophys., 453, 135-142.
[Amici 2007] Amici, M.; Cecarini, V.; Pettinari, A.; Bonfili, L.; Angeletti, M.; Barocci, S.; Biagetti, M.; Fioretti, E.; Maria Eleuteri, A. Binding of aflatoxins to the 20S proteasome: effects on enzyme functionality and implications for oxidative stress and apoptosis (2007), Biol. Chem., 388, 107-117.
[Perepechaeva 2006] Perepechaeva, M.L.; Kolosova, N.G.; Grishanova, A.Y. Activity of 20S proteosomes and content of oxidized proteins in rat liver after long-term cold exposure (2006), Bull. Exp. Biol. Med., 142, 182-185.
[Zong 2006] Zong, C.; Gomes, A.V.; Drews, O.; Li, X.; Young, G.W.; Berhane, B.; Qiao, X.; French, S.W.; Bardag-Gorce, F.; Ping, P. Regulation of murine cardiac 20S proteasomes: role of associating partners (2006), Circ. Res., 99, 372-380.
[Quadrini 2006] Quadrini, K.J.; Bieker, J.J. EKLF/KLF1 is ubiquitinated in vivo and its stability is regulated by activation domain sequences through the 26S proteasome (2006), FEBS Lett., 580, 2285-2293.
[Marques 2007] Marques, A.J.; Glanemann, C.; Ramos, P.C.; Dohmen, R.J. The C-terminal extension of the beta7 subunit and activator complexes stabilize nascent 20 S proteasomes and promote their maturation (2007), J. Biol. Chem., 282, 34869-34876.
[Iwanczyk 2006] Iwanczyk, J.; Sadre-Bazzaz, K.; Ferrell, K.; Kondrashkina, E.; Formosa, T.; Hill, C.P.; Ortega, J. Structure of the Blm10-20 S proteasome complex by cryo-electron microscopy. Insights into the mechanism of activation of mature yeast proteasomes (2006), J. Mol. Biol., 363, 648-659.
[Kwak 2007] Kwak, M.K.; Huang, B.; Chang, H.; Kim, J.A.; Kensler, T.W. Tissue specific increase of the catalytic subunits of the 26S proteasome by indirect antioxidant dithiolethione in mice: enhanced activity for degradation of abnormal protein (2007), Life Sci., 80, 2411-2420.
[Isono 2007] Isono, E.; Nishihara, K.; Saeki, Y.; Yashiroda, H.; Kamata, N.; Ge, L.; Ueda, T.; Kikuchi, Y.; Tanaka, K.; Nakano, A.; Toh-e, A. The assembly pathway of the 19S regulatory particle of the yeast 26S proteasome (2007), Mol. Biol. Cell, 18, 569-580.
[Groll 2006] Groll, M.; Berkers, C.R.; Ploegh, H.L.; Ovaa, H. Crystal structure of the boronic acid-based proteasome inhibitor bortezomib in complex with the yeast 20S proteasome (2006), Structure, 14, 451-456.
[Waring 2010] Waring, J.F.; Ciurlionis, R.; Marsh, K.; Klein, L.L.; Degoey, D.A.; Randolph, J.T.; Spear, B.; Kempf, D.J. Identification of proteasome gene regulation in a rat model for HIV protease inhibitor-induced hyperlipidemia (2010), Arch. Toxicol., 84, 263-270.
[Aoyagi 2010] Aoyagi, N.; Uemura, K.; Kuzuya, A.; Kihara, T.; Kawamata, J.; Shimohama, S.; Kinoshita, A.; Takahashi, R. PI3K inhibition causes the accumulation of ubiquitinated presenilin 1 without affecting the proteasome activity (2010), Biochem. Biophys. Res. Commun., 391, 1240-1245.
[Miura 2010] Miura, Y.; Sakurai, Y.; Hayakawa, M.; Shimada, Y.; Zempel, H.; Sato, Y.; Hisanaga, S.; Endo, T. Translocation of lysosomal cathepsin D caused by oxidative stress or proteasome inhibition in primary cultured neurons and astrocytes (2010), Biol. Pharm. Bull., 33, 22-28.
[Baumann 2009] Baumann, P.; Mueller, K.; Mandl-Weber, S.; Leban, J.; Doblhofer, R.; Ammendola, A.; Baumgartner, R.; Oduncu, F.; Schmidmaier, R. The peptide-semicarbazone S-2209, a representative of a new class of proteasome inhibitors, induces apoptosis and cell growth arrest in multiple myeloma cells (2009), Br. J. Haematol., 144, 875-886.
[Kupperman 2010] Kupperman, E.; Lee, E.C.; Cao, Y.; Bannerman, B.; Fitzgerald, M.; Berger, A.; Yu, J.; Yang, Y.; Hales, P.; Bruzzese, F.; Liu, J.; Blank, J.; Garcia, K.; Tsu, C.; Dick, L.; Fleming, P.; Yu, L.; Manfredi, M.; Rolfe, M.; Bolen, J. Evaluation of the proteasome inhibitor MLN9708 in preclinical models of human cancer (2010), Cancer Res., 70, 1970-1980.
[Kloss 2010] Kloss, A.; Meiners, S.; Ludwig, A.; Dahlmann, B. Multiple cardiac proteasome subtypes differ in their susceptibility to proteasome inhibitors (2010), Cardiovasc. Res., 85, 367-375.
[Millet 2009] Millet, V.; Moiola, C.P.; Pasquini, J.M.; Soto, E.F.; Pasquini, L.A. Partial inhibition of proteasome activity enhances remyelination after cuprizone-induced demyelination (2009), Exp. Neurol., 217, 282-296.
[Alvarez-Castelao 2009] Alvarez-Castelao, B.; Martin-Guerrero, I.; Garcia-Orad, A.; Castano, J.G. Cytomegalovirus promoter up-regulation is the major cause of increased protein levels of unstable reporter proteins after treatment of living cells with proteasome inhibitors (2009), J. Biol. Chem., 284, 28253-28262.
[Basler 2009] Basler, M.; Lauer, C.; Beck, U.; Groettrup, M. The proteasome inhibitor bortezomib enhances the susceptibility to viral infection (2009), J. Immunol., 183, 6145-6150.
[Radhakrishnan 2010] Radhakrishnan, S.K.; Lee, C.S.; Young, P.; Beskow, A.; Chan, J.Y.; Deshaies, R.J. Transcription factor Nrf1 mediates the proteasome recovery pathway after proteasome inhibition in mammalian cells (2010), Mol. Cell, 38, 17-28.
[Lupfer 2010] Lupfer, C.; Patton, K.M.; Pastey, M.K. Treatment of human respiratory syncytial virus infected Balb/C mice with the proteasome inhibitor bortezomib (Velcade, PS-341) results in increased inflammation and mortality (2010), Toxicology, 268, 25-30.
[Kim 2011] Kim, H.M.; Yu, Y.; Cheng, Y. Structure characterization of the 26S proteasome (2011), Biochim. Biophys. Acta, 1809, 67-79.
[Tai 2010] Tai, H.C.; Besche, H.; Goldberg, A.L.; Schuman, E.M. Characterization of the brain 26S proteasome and its interacting proteins (2010), Front. Mol. Neurosci., 3, 0000.
[Zheng 2010] Zheng, J.; Bizzozero, O.A. Reduced proteasomal activity contributes to the accumulation of carbonylated proteins in chronic experimental autoimmune encephalomyelitis (2010), J. Neurochem., 115, 1556-1567.
[Kaake 2010] Kaake, R.M.; Milenkovic, T.; Przulj, N.; Kaiser, P.; Huang, L. Characterization of cell cycle specific protein interaction networks of the yeast 26S proteasome complex by the QTAX strategy (2010), J. Proteome Res., 9, 2016-2029.
[Yashiroda 2015] Yashiroda, H.; Toda, Y.; Otsu, S.; Takagi, K.; Mizushima, T.; Murata, S. N-terminal alpha7 deletion of the proteasome 20S core particle substitutes for yeast PI31 function (2015), Mol. Cell. Biol., 35, 141-152.
[Aufderheide 2015] Aufderheide, A.; Beck, F.; Stengel, F.; Hartwig, M.; Schweitzer, A.; Pfeifer, G.; Goldberg, A.L.; Sakata, E.; Baumeister, W.; Foerster, F. Structural characterization of the interaction of Ubp6 with the 26S proteasome (2015), Proc. Natl. Acad. Sci. USA, 112, 8626-8631 .
[Zhang 2019] Zhang, Q.; Ji, S.; Busayavalasa, K.; Shao, J.; Yu, C. Meiosis I progression in spermatogenesis requires a type of testis-specific 20S core proteasome (2019), Nat. Commun., 10, 31358751 .
[de la Pena 2018] de la Pena, A.H.; Goodall, E.A.; Gates, S.N.; Lander, G.C.; Martin, A. Substrate-engaged 26S proteasome structures reveal mechanisms for ATP-hydrolysis-driven translocation (2018), Science, 362, 6418 .